Data on one enzyme class from the literature (BRENDA)
Reaction: UDP-glucose + an arylamine = UDP + an N-D-glucosylarylamine

Frear, D.S. Herbicide Metabolism in plants-I. Purification and properties of UDP-glucose:arylamine N-glucosyltransferase from soybean (1968), Phytochemistry, 7, 381-390.
Organisms: Glycine max
Natural substrates and products: UDP-glucose + an arylamine -> UDP + an N-D-glucosylarylamine (involved in N-glucosylarylamines biosynthesis, may be participate in arylamine herbicide metabolism)
Substrates and products: TDP-glucose + an arylamine -> TDP + an N-D-glucosylarylamine; UDP-glucose + 2,3-dichloroaniline -> UDP + N-(2,3-dichlorophenyl)-glucosylamine; UDP-glucose + 2,4-dibromoaniline -> UDP + N-(2,4-dibromophenyl)-glucosylamine; UDP-glucose + 2,4-dichloroaniline -> UDP + N-(2,4-dichlorophenyl)-glucosylamine; UDP-glucose + 2,5-dibromoaniline -> UDP + N-(2,5-dibromophenyl)-glucosylamine; UDP-glucose + 2,5-dichloroaniline -> UDP + N-(2,5-dichlorophenyl)-glucosylamine; UDP-glucose + 3,4-dichloroaniline -> UDP + N-(3,4-dichlorophenyl)-glucosylamine (best glucosyl acceptor, no glucosyl donors are GDP-glucose, CDP-glucose, ADP-glucose, UDP-mannose); UDP-glucose + 3,5-dichloroaniline -> UDP + N-(3,5-dichlorophenyl)-glucosylamine; UDP-glucose + 3-amino-2,5-dichlorobenzoic acid -> UDP + 3-glucosylamino-2,5-dichlorobenzoic acid; UDP-glucose + 3-aminobenzoic acid -> UDP + 3-glucosylaminobenzoic acid; UDP-glucose + 3-chloroaniline -> UDP + N-(3-chlorophenyl)-glucosylamine (31% efficiency compared to 3,4-dichloroaniline); UDP-glucose + 3-nitroaniline -> UDP + N-(3-nitrophenyl)-glucosylamine; UDP-glucose + 4-bromoaniline -> UDP + N-(4-bromophenyl)-glucosylamine (28% efficiency compared to 3,4-dichloroaniline); UDP-glucose + 4-chloroaniline -> UDP + N-(4-chlorophenyl)-glucosylamine (71% efficiency compared to 3,4-dichloroaniline); UDP-glucose + 5-amino-2,3-dichlorobenzoic acid -> UDP + 5-glucosylamino-2,3-dichlorobenzoic acid
Inhibitors (-): catechol (weak); CuSO4 (strong); GSSG (oxidized glutathione, weak); HgCl2 (strong); iodoacetamide (weak); no inhibition by EDTA and iodoacetate, 1 mM each; NEM; o-Iodosobenzoate; p-benzoquinone (strong); PCMB (strong); Sodium arsenate (1 mM, weak); Tris buffer; UDP (linear competitive inhibitor to UDPglucose)
Ki: 0.484 mM for UDP
KM: 0.563 mM for 3,4-dichloroaniline; 1.88 mM for UDPglucose
Specific activity: activity in different tissues; 0.000912 µmol/min/mg
Localisation: cytosol
Source tissue: cotyledon; hypocotyl; leaf; root; seed; seedling (etiolated)
pH optimum: 7.4-7.8; 7.5 (with 3,4-dichloroaniline as acceptor)
Temperature optimum: 25 °C (assay at); 28 °C (assay at)
Thermal stability: 50 °C (80% loss of activity within 10 min)
Stability: ammonium sulfate at high concentrations inactivates; freeze-thawing, stable to; stable to centrifugation at 150000 rpm for 90 min
Storage: -15°C, lyophilized, several months; 4°C, t1/2: 48 h
Organic solvents: Acetone (inactivates); Ethanol (inactivates)
Purification: partial

Schmidt, B.; Rivero, C.; Thiede, B. 3,4-Dichloroaniline N-glucosyl- and N-malonyltransferase activities in cell cultures and plants of soybean and wheat (1995), Phytochemistry, 39, 81-84.
Organisms: Glycine max, Triticum aestivum
Substrates and products: UDP-glucose + 3,4-dichloroaniline -> UDP + N-(3,4-dichlorophenyl)-glucosylamine [Triticum aestivum, Glycine max]
Specific activity: activity in different tissues [Triticum aestivum, Glycine max]
Localisation: cytosol [Triticum aestivum, Glycine max]
Source tissue: cell suspension culture [Triticum aestivum, Glycine max]; cotyledon [Triticum aestivum, Glycine max]; no activity in cell culture and plant [Triticum aestivum]; root [Glycine max]; root (seedling) [Triticum aestivum]; seedling [Triticum aestivum, Glycine max]
Temperature optimum: 28 °C (assay at) [Triticum aestivum, Glycine max]
Storage: freezing for 48 h of plant material causes a slight loss in activity [Triticum aestivum, Glycine max]; freezing for 48 h of root material causes 19% loss in activity [Triticum aestivum, Glycine max]

Enzyme: EC 2.4.1.71: arylamine glucosyltransferase.
Class: Transferases > Glycosyltransferases > Hexosyltransferases
Synonyms: glucosyltransferase, uridine diphosphoglucose-arylamine, N-GT, UDP glucose-arylamine glucosyltransferase, UDP-glucose:3,4-dichloroaniline N-glycosyltransferase, uridine diphosphoglucose-arylamine glucosyltransferase
Frear 1968, Protein: Merril, var. Hawkeye
Schmidt 1995, Protein: constitutive [Glycine max]
Schmidt 1995, Names used: N-GT [Triticum aestivum, Glycine max]; UDP-glucose:3,4-dichloroaniline N-glycosyltransferase [Triticum aestivum, Glycine max]